SMARCC1 Suppresses Tumor Progression by Inhibiting the PI3K/AKT Signaling Pathway in Prostate Cancer
SMARCC1 Suppresses Tumor Progression by Inhibiting the PI3K/AKT Signaling Pathway in Prostate Cancer. Zhao-Ming Xiao, et al. Front Cell Dev Biol. 2021;9:678967. PMC8267926, F8

Illustration for the pro-oncogenesis effect of SMARCC1 loss on PCa. SMARCC1 loss in PCa activates the PI3K/AKT pathway and induces the translocation of β-catenin to promote proliferation and epithelial mesenchymal transition.

Possible Homo sapiens genes, matched automatically to the figure's text: SMARCC1, SMARCD1, SMARCA4, SMARCC2, SMARCE1, ARID1A, PIK3CA, PIK3CB, PIK3CD, PIK3CG, PIK3R3, PIK3R4, PIK3R5, PIK3R6, PIK3R1, PIK3R2, AKT1, AKT2, AKT3, SMARCA1, CTNNB1, ITK, SLC22A3, CDKN1A, TCEAL1, NSG1, H3P16, IFI27, PSMD9, ZNRD2, DCTN6, TMED7, H3P23
